RHEA:16649: N-methylcoclaurine 3'-monooxygenase

Enzyme classification: EC 1.14.14.102, N-methylcoclaurine 3'-monooxygenase
Equation: (S)-N-methylcoclaurine + reduced [NADPH--hemoprotein reductase] + O2 = (S)-3'-hydroxy-N-methylcoclaurine + oxidized [NADPH--hemoprotein reductase] + H2O + H(+)
Left side:
- (S)-N-methylcoclaurine [(S)-N-methylcoclaurinium(1+)]: CHEBI:57993; formula C18H22NO3, charge 1; SMILES COc1cc2c(cc1O)[C@H](Cc1ccc(O)cc1)[NH+](C)CC2
- reduced [NADPH--hemoprotein reductase]: GENERIC:11964; reactive part FMNH2 (CHEBI:57618)
- O2 [dioxygen]: CHEBI:15379; formula O2, charge 0; SMILES O=O
Right side:
- (S)-3'-hydroxy-N-methylcoclaurine [(S)-3'-hydroxy-N-methylcoclaurinium(1+)]: CHEBI:58010; formula C18H22NO4, charge 1; SMILES COc1cc2c(cc1O)[C@H](Cc1ccc(O)c(O)c1)[NH+](C)CC2
- oxidized [NADPH--hemoprotein reductase]: GENERIC:11965; reactive part FMN (CHEBI:58210)
- H2O [water]: CHEBI:15377; formula H2O, charge 0; SMILES O
- H(+) [hydron]: CHEBI:15378; formula H, charge 1; SMILES [H+]
Reaction SMILES (left to right): COC1=CC2=C(C=C1O)[C@H](CC1=CC=C(O)C=C1)[NH+](C)CC2.CC1=C(C)C=C2C(=C1)NC1=C(NC(=O)NC1=O)N2C[C@H](O)[C@H](O)[C@H](O)COP(=O)([O-])[O-].O=O>>COC1=CC2=C(C=C1O)[C@H](CC1=CC=C(O)C(O)=C1)[NH+](C)CC2.CC1=C(C)C=C2C(=C1)/N=C1/C(=O)[N-]C(=O)N=C1N2C[C@H](O)[C@H](O)[C@H](O)COP(=O)([O-])[O-].[H]O[H].[H+]
Status: approved, chemically balanced.
Gene Ontology function: GO:0050593 N-methylcoclaurine 3'-monooxygenase activity
Cross-references: MetaCyc 1.14.13.71-RXN; KEGG R05732

Enzymes curated in Swiss-Prot (4 proteins, 3 organisms):
- Eschscholzia californica (California poppy): CYP80B1, (S)-N-methylcoclaurine 3'-hydroxylase isozyme 1 (O64899; experimental; PMID:9681018); CYP80B2, (S)-N-methylcoclaurine 3'-hydroxylase isozyme 2 (O64900; by similarity)
- Coptis japonica (Japanese goldthread): CYP80B2, Probable (S)-N-methylcoclaurine 3'-hydroxylase isozyme 2 (Q9FXW4; by similarity)
- Papaver somniferum (Opium poppy): CYP80B3, (S)-N-methylcoclaurine 3'-hydroxylase isozyme 1 (Q9SP06; by similarity)

Literature: PMID:9681018
